Organism: Homo sapiens

Components:
MYBL2 (Myb-related protein B, UniProt P10244)
RBBP4 (Histone-binding protein RBBP4, UniProt Q09028)
LIN52 (Protein lin-52 homolog, UniProt Q52LA3)
LIN9 (Protein lin-9 homolog, UniProt Q5TKA1)
LIN54 (Protein lin-54 homolog, UniProt Q6MZP7)
LIN37 (Protein lin-37 homolog, UniProt Q96GY3)

PDB structures: 6C48, 7n40
Evidence: biological system reconstruction evidence based on inference from background scientific knowledge used in manual assertion (ECO:0005547)
References: PMID 35082292, PMID 30224471, PMID 22391450

Complex: Myb-MuvB transcriptional activation complex
Complex Portal accession: CPX-2366
Also called: MMB-MYBB complex; BMYB-MMBcomplex

Transcriptional activation complex which forms in the S phase and transactivates cell-cycle genes related to the S/G2/M phase. Genes activated by Myb-MuvB contain a cell-cycle homology region (CHR) DNA element in their promoters which is bound by LIN54

Gene Ontology: RNA polymerase II transcription regulator complex (GO:0090575); DNA-binding transcription activator activity, RNA polymerase II-specific (GO:0001228); sequence-specific double-stranded DNA binding (GO:1990837); positive regulation of transcription by RNA polymerase II (GO:0045944); nucleus (GO:0005634)